Organism: Homo sapiens

Regulation collected from pathway and interaction resources:
1. MYC (Myc proto-oncogene protein) inhibits [this gene product] [SPIKE; PMID 17093053]
2. Binding partners, no direction known: ATN1 [HPRD, SPIKE; PMID 16713569]; CBFA2T3 [HINT, HPRD, HuRI, SPIKE; PMID 27281218, 33961781, 12242670, 16713569]; CBFB [HPRD, SPIKE; PMID 9447981, 16713569]; MDFI [HPRD, IntAct, SPIKE; PMID 16189514, 19060904, 21516116, 16713569]; NCOR1 [HPRD, SPIKE; PMID 10675041, 16713569]; NCOR2 [HPRD, SPIKE; PMID 12242670, 16713569]; NTAQ1 [HPRD, SPIKE; PMID 16189514, 17145710]; PRDM14 [HINT, HuRI, IntAct; PMID 27281218, 33961781, 20211142, 25416956, 32296183]; PRDM6 [HINT, HuRI; PMID 33961781]; RERE [HPRD, SPIKE; PMID 16713569]; RUNX1 [BioGRID, HPRD, SPIKE; PMID 9447981, 10675041, 16713569]; SIN3A [HPRD, SPIKE; PMID 12242670, 16713569]; ZNF652 [HPRD, SPIKE; PMID 16966434, 17145710]

Intercellular roles and location: intracellular

Target: CBFA2T2
Identifier: O43439
Protein name: Protein CBFA2T2